Caption: Overview of sulfate metabolism functionally linked to sulfate activation. An overall metabolic pathway is depicted, in which information from bacterial to human studies is integrated. Note that Entamoeba does not possess genes encoding APS and PAPS reductases (AmoebaDB; KEGG). The enzyme responsible for each step is shown by a filled oval. Abbreviations used: APS, adenosine 5′-phosphosulfate; APSK, APS kinase; AS, ATP sulfurylase; IPP, inorganic pyrophosphatase; PAP, adenosine 3′,5′-bisphosphate; PAPase, 3′(2′),5′-bisphosphate nucleotidase; PAPS, 3′-phosphoadenosine 5′-phosphosulfate; Pi, inorganic phosphate; PPi, inorganic pyrophosphate; SF, sulfatase; and SULT, sulfotransferase. Enzymatic reactions are indicated by arrows. Multiple steps for synthesizing sulfur-containing biomolecules is simplified by dashed arrow. Fine dotted lines indicate molecular transfer of APS and PAPS.
Paper: Unique Features of Entamoeba Sulfur Metabolism; Compartmentalization, Physiological Roles of Terminal Products, Evolution and Pharmaceutical Exploitation. Fumika Mi-ichi, et al. Int J Mol Sci. 2019 Oct;20(19):4679. PMC6801973, F1
Pathway figure: Overview of sulfate metabolism functionally linked to sulfate activation
